NAPA (Homo sapiens): relations recorded in Comparative Toxicogenomics Database
Pathway Commons computed the links between genes from records about chemicals. Many just mean that two genes share a chemical or a treatment in the cited papers.

NAPA has its expression controlled by FGF2 [PMID 37664457].
NAPA is affected by 17beta-hydroxy-17-methylestra-4,9,11-trien-3-one [PMID 17152098]; 4,4'-sulfonyldiphenol [PMID 34186270]; Bisphenol B [PMID 34186270]; CGP 52608 [PMID 28238834]; Copper [PMID 31162603]; Glucose [PMID 22314686]; LY294002 [PMID 12710931]; N-methyl-4-phenylpyridinium; Selenium [PMID 19244175]; all-trans-retinoic acid [PMID 33167477]; aristolochic acid A [PMID 33212167]; bisphenol A [PMID 27156127, 31675489]; chelator [PMID 31162603]; diazinon [PMID 22964155]; dimethylarsinous acid [PMID 23487506]; doxorubicin [PMID 29803840]; genistein [PMID 16705744]; ivermectin [PMID 32959892]; methylarsonous acid [PMID 23487506]; perfluorooctanoic acid [PMID 26879310]; silicon dioxide [PMID 25895662]; sunitinib [PMID 31533062]; valproic acid [PMID 23179753, 29154799].
NAPA is in a complex with ESR1; RORA.